# synaptotagmin-4
KEGG ortholog K19904
Symbol: SYT4

## Functional classification
* KEGG Orthology (KO) > Brite Hierarchies > Protein families: genetic information processing > Membrane trafficking
* Membrane trafficking > Exocytosis > Calcium ion-dependent exocytosis > Synaptotagmins

## Genes in model organisms
* Homo sapiens (human): SYT4
* Mus musculus (house mouse): Syt4
* Drosophila melanogaster (fruit fly): Syt4
* Rattus norvegicus (rat): Syt4
* Danio rerio (zebrafish): 101884989, syt4

## Cross-references
* GO: 0019905 0005544

## References
* Zhang G et al. Neuropeptide exocytosis involving synaptotagmin-4 and oxytocin in hypothalamic programming of body weight and energy balance. Neuron 69:523-35 (2011) doi:10.1016/j.neuron.2010.12.036
